Target: RPS7
Organism: Homo sapiens
Identifier: P62081
Protein name: Small ribosomal subunit protein eS7

Regulation collected from pathway and interaction resources:
1. Signalling regulators without a cited paper, each activates RPS7: EIF1, EIF1AX, EIF2S2, EIF5, EIF5B, EIF6, RPS6KB1 [Wang]
2. Signalling regulators without a cited paper, each acts on RPS7: MAP3K14 [PhosphoPoint]
3. MYC (Myc proto-oncogene protein) induces transcription of RPS7 [TFactS; PMID 11085504]
4. hsa-miR-21 targets the mRNA of RPS7 [miR2Disease, miRTarBase; PMID 17968323]
5. Binding partners, no direction known: MDM2 [HINT, IntAct, Lit-BM-17; PMID 17310983, 21561866, 33961781, 21988832, 19683495, 23169665, 23563151]; RPL19 [HINT, Wang; PMID 23636399, 25901680, 27665925, 29143818, 31080011, 31160784, 32268098, 32680882, 33009412, 35271311, 36259929, 37020024, 37992713, 38227611]; RPL5 [HINT, Wang; PMID 33961781, 35271311]; RPS11 [HINT, Wang; PMID 29401259, 31160784, 35271311]; RPS13 [HINT, Wang; PMID 23636399, 25901680, 25957688, 26155016, 27665925, 28723557, 28732596, 29143818, 29401259, 29875412, 31080011, 31160784, 32268098, 32680882, 32687489, 32744497, 32883864, 32908316, 32995777, 33009412, 33208940, 33289941, 33908345, 34516797, 35489072, 35732735, 36259929, 36321656, 36951107, 37020024, 37733586, 37802027, 37992713, 38227611, 38287194, 38641729]; RPS15A [HINT, Wang; PMID 23636399, 25901680, 25957688, 26155016, 27665925, 28723557, 28732596, 29143818, 29401259, 29875412, 31080011, 31160784, 32268098, 32680882, 32687489, 32744497, 32883864, 32908316, 32995777, 33009412, 33208940, 33289941, 33908345, 34516797, 35489072, 35732735, 36259929, 36321656, 36951107, 37020024, 37733586, 37802027, 37992713, 38227611, 38287194, 38641729]; RPS27 [HINT, Wang; PMID 23636399, 25901680, 25957688, 26155016, 27665925, 28723557, 28732596, 29143818, 29401259, 29875412, 31080011, 31160784, 32268098, 32680882, 32687489, 32744497, 32883864, 32908316, 32995777, 33009412, 33208940, 33289941, 33908345, 34516797, 35489072, 35732735, 36259929, 36321656, 36951107, 37020024, 37733586, 37802027, 37992713, 38227611, 38287194, 38641729]

Intercellular roles and location: intracellular